Transport systems of one family in the Transporter Classification Database (P-P-bond-hydrolysis-driven transporters).

DNA translocase. The three-layered DNA uptake machinery at the cell pole in competent Bacillus subtilis cells is a stable complex (Kaufenstein et al., 2011).
Example: ComEA-ComEC-ComFA of Bacillus subtilis ComFA (463 aas; OTMSs; P39145) ComEA (205 aas; 1 TMS; P39694) ComeEC (776 aas; 12 TMSs; P39695) [Bacteria]
Substrates: single-stranded DNA polynucleotide
Proteins: comFA (P39145) - Competence protein ComFA - Bacillus subtilis (strain 168) - Cell membrane / Multi-pass membrane protein; comEA (P39694) - ComE operon protein 1 - Bacillus subtilis (strain 168) - 1 TMS - Cell membrane / Single-pass type II membrane protein; comEC (P39695) - ComE operon protein 3 - Bacillus subtilis (strain 168) - 12 TMS - Cell membrane / Multi-pass membrane protein
PMIDs: 7968523, 8969508, 9384377, 7768800, 8412657, 8969505

The single stranded DNA uptake competence transporter, ComEA/ComEC/ComFA (Cvitkovitch 2001; Claverys et al. 2006).
Example: ComEA/EC/FA of Streptococcus pneumoniae ComEA (CelA) (216 aas; 1 TMS; Q8DQ41) ComEC (CelB) (746 aas; ~10 TMSS; Q8DQ40) ComFA (Competence DNA/RNA helicase protein) (432 aas; 0-2 TMSs; Q8CWM9) [Gram-positive bacteria]
Substrates: single-stranded DNA polynucleotide
Proteins: comFA (Q8CWM9) - Competence protein ComFA - Streptococcus pneumoniae (strain ATCC BAA-255 / R6) - Membrane / Multi-pass membrane protein; Q8DQ40 - ComFA - Streptococcus pneumoniae (strain ATCC BAA-255 / R6) - 9 TMS - Membrane / Multi-pass membrane protein; Q8DQ41 - ComEA - Streptococcus pneumoniae (strain ATCC BAA-255 / R6) - 1 TMS - Membrane / Multi-pass membrane protein
PMIDs: 11544234

The multicomponent DNA uptake competence transporter involving both competence and pilus biogenesis proteins (Averhoff, 2009; Karuppiah et al. 2013).
Example: Competence system of Thermus thermophilus (16 components) ComEC (Q5SGW2) ComEA (Q9EYM5) DprA (Q8VRK4) PilA1 (Q8KPZ4) PilA2 (Q8KPZ3) PilA3 (Q8KPZ2) PilA4 (Q8KPZ0) PilD (Q8VRL2) PilF (Q8VRL1) PilC (Q8VRL3) PilQ (Q72IW4) ComZ (Q8KPZ1) PilM (Q8VRL8) PilN (Q8VRL7) PilO (F6DIG5) PilW (F6DIG6) [Bacteria]
Substrates: single-stranded DNA polynucleotide
Proteins: TTH_RS09990 (Q5SGW2) - Competence protein ComEC - Thermus thermophilus (strain HB8 / ATCC 27634 / DSM 579) - 9 TMS; Q9EYM5 - Competence factor ComEA - Thermus thermophilus; Q8VRK4 - Competence protein DprA - Thermus thermophilus; Q8KPZ4 - Prepilin-like protein - Thermus thermophilus - 3 TMS; Q8KPZ3 - Prepilin-like protein - Thermus thermophilus - 1 TMS; Q8KPZ2 - Prepilin-like protein - Thermus thermophilus - 1 TMS; Q8KPZ0 - PilA - Thermus thermophilus - 2 TMS; Q8VRL2 - Leader peptidase PilD - Thermus thermophilus - 10 TMS; Q8VRL1 - ATP binding motif-containing protein PilF - Thermus thermophilus; Q8VRL3 - Competence protein PilC - Thermus thermophilus - 3 TMS - Membrane / Multi-pass membrane protein; Q72IW4 - Competence protein pilQ - Thermus thermophilus (strain HB27 / ATCC BAA-163 / DSM 7039) - Cell outer membrane; Q8KPZ1 - ComZ - Thermus thermophilus - 1 TMS; Q8VRL8 - Competence protein PilM - Thermus thermophilus; Q8VRL7 - Competence protein PilN - Thermus thermophilus - 1 TMS; F6DIG5 - PilO; competence protein PilO - Thermus thermophilus SG0.5JP17-16 - 1 TMS; F6DIG6 - PilW; competence protein PilW - Thermus thermophilus SG0.5JP17-16 - 1 TMS
Structures: 6QVF
PMIDs: 11425734, 11823215, 12839734, 15064768

The phagosome escape and virulence competence system, ComEA-EC, FA, FC. Functions in conjunction with the pseudopilus described under TC# 3.A.14.1.2 (Rabinovich et al., 2012).
Example: ComEA - EC; ComFA; ComFC of Listeria monocytogenes ComEA; DNA receptor (G2JTB5) ComEB; unknown function (G2JTB4) ComEC; channel (G2JNR0) ComFA; DNA helicase (G2JSZ9) ComFC; unknown function (G2JSZ8) [Bacteria]
Substrates: single-stranded DNA polynucleotide
Proteins: G2JTB5 - ComE operon protein 1 - Listeria monocytogenes J0161 - 1 TMS; G2JTB4 - ComE operon protein 2 - Listeria monocytogenes J0161; G2JNR0 - Late competence protein ComEC - Listeria monocytogenes J0161 - 1 TMS; G2JSZ9 - Competence protein ComFA - Listeria monocytogenes J0161; G2JSZ8 - Competence protein ComFC - Listeria monocytogenes J0161

Putative competence system ComE1, ComE3, ComF1, ComFC plus pilin and additional coompetence-related proteins. It is not sure that all of these proteins comprise a single system. Their encoding genes are scattered thoughout the genome with only a few gene clusters.
Example: Competince system of Candidatus Beckwithbacteria bacterium
Proteins: AKM80112 - AKM80112.1 putative ATP-dependent DNA helicase - Candidatus Saccharibacteria bacterium GW2011_GWC2_44_17; AKM80389.1 - Holliday junction ATP-dependent DNA helicase RuvA - Candidatus Saccharibacteria bacterium GW2011_GWC2_44_17 - 1 TMS; AKM80398.1 - membrane protein of unknown function - Candidatus Saccharibacteria bacterium GW2011_GWC2_44_17 - 11 TMS; AKM80287.1 - type IV pilus biogenesis protein, type IV pilus assembly protein PilE - Candidatus Saccharibacteria bacterium GW2011_GWC2_44_17 - 2 TMS; AKM80661.1 - pilin domain-containing protein - Candidatus Saccharibacteria bacterium GW2011_GWC2_44_17 - 1 TMS; AKM80724.1 - putative Prepilin peptidase - Candidatus Saccharibacteria bacterium GW2011_GWC2_44_17 - 8 TMS; AKM80623.1 - putative General secretion pathway protein GspG - Candidatus Saccharibacteria bacterium GW2011_GWC2_44_17 - 1 TMS; AKM80915.1 - hypothetical protein UW38_C0001G1085 - Candidatus Saccharibacteria bacterium GW2011_GWC2_44_17; AKM80721.1 - twitching motility protein - Candidatus Saccharibacteria bacterium GW2011_GWC2_44_17 - 1 TMS; AKM80378.1 - Type II secretion system protein - Candidatus Saccharibacteria bacterium GW2011_GWC2_44_17 - 4 TMS; AKM80379.1 - Cell division protein FtsA - Candidatus Saccharibacteria bacterium GW2011_GWC2_44_17; AKM80716.1 - Type IV pilus assembly protein - Candidatus Saccharibacteria bacterium GW2011_GWC2_44_17; AKM80720.1 - putative type II secretion system protein E - Candidatus Saccharibacteria bacterium GW2011_GWC2_44_17; AKM80377.1 - Type II secretion system protein E - Candidatus Saccharibacteria bacterium GW2011_GWC2_44_17; AKM80619.1 - putative Phosphoribosyltransferase - Candidatus Saccharibacteria bacterium GW2011_GWC2_44_17; AKM80781.1 - hypothetical protein UW38_C0001G0951 - Candidatus Saccharibacteria bacterium GW2011_GWC2_44_17

The single stranded DNA uptake competence transporter, ComEA/ComEC (Rec2)Gram-negative bacteriaComEA/EC of Neisseria meningitidis ComEA (148 aas; 1 TMS; A8V922) ComEC (ComA) (691 aas; 8 YMSs; P51973)
Substrates: deoxyribonucleic acid
Proteins: A8V922 - ComEA - Neisseria meningitidis - 2 TMS - Membrane / Multi-pass membrane protein; comA (P51973) - Competence protein ComA - Neisseria gonorrhoeae - 6 TMS - Cell inner membrane / Multi-pass membrane protein
PMIDs: 19451248, 7934834, 8830266

The single stranded DNA uptake competence transporter, ComEA/ComEC (Rec2)Gram-negative bacteriaComEA/ComEC (Rec2) of Haemophilus influenzae ComEA (112 aas; Q57134) ComEC (Rec2) (788 aas; P44408)
Substrates: single-stranded DNA polynucleotide
Proteins: rec2 (P44408) - Recombination protein 2 - Haemophilus influenzae (strain ATCC 51907 / DSM 11121 / KW20 / Rd) - 13 TMS - Cell inner membrane / Multi-pass membrane protein; HI_1008 (Q57134) - Uncharacterized protein HI_1008 - Haemophilus influenzae (strain ATCC 51907 / DSM 11121 / KW20 / Rd) - Cell inner membrane / Multi-pass membrane protein
PMIDs: 7542800, 10675023, 8063112

The single stranded DNA uptake competence transporter, ComEA/ComEC (Rec2)Gram-negative bacteriaComEA/ComEC (Rec2) of Vibrio cholerae ComEA (103 aas; 1 TMSs; A1EMW4) ComEC (Rec2) (752 aas; 11 TMSs; A6XWX0)
Substrates: single-stranded DNA polynucleotide
Proteins: A1EMW4 - ComEA - Vibrio cholerae V52 - 1 TMS - Cell inner membrane / Multi-pass membrane protein; A6XWX0 - ComEC aka Rec2 - Vibrio cholerae AM-19226 - 11 TMS - Cell inner membrane / Multi-pass membrane protein

The competence channel protein, ComEC. It might be energized by the helicase, PriA instead of the ComFA protein in B. subtilis. No ComEA homologue has been identified in H. pylori (Stingl et al., 2010; K. Stingl, personal communication).
Example: ComEC (ComE3) and PriA of Helicobacter pylori ComEC (O25915) PriA (Q9ZKE4) [Bacteria]
Substrates: single-stranded DNA polynucleotide
Proteins: O25915 - Competence locus E (ComE3) - Helicobacter pylori - 8 TMS - Cell membrane / Multi-pass membrane protein; priA (Q9ZKE4) - Replication restart protein PriA - Helicobacter pylori (strain J99 / ATCC 700824) (Campylobacter pylori J99) - Cell membrane / Multi-pass membrane protein
PMIDs: 9252185, 9923682

The entry described above is The Bacterial Competence-related DNA Transformation Transporter (DNA-T) Family (TC 3.A.11).